1D-myo-inositol hexakisphosphate biosynthesis III (Spirodela polyrrhiza)

Organisms with evidence: Spirodela polyrhiza, Zea mays
Source: MetaCyc

Reactions in order:
1. D-glucopyranose 6-phosphate => 1D-myo-inositol 3-monophosphate (EC 5.5.1.4; MYO-INOSITOL-1-PHOSPHATE-SYNTHASE-RXN)
   enzyme: inositol-1-phosphate synthase [Archaeoglobus fulgidus], encoded by AF1794 (O28480); activated by Zn2+ (allosteric), Mn2+ (allosteric)
   enzyme: inositol-1-phosphate synthase [Mycobacterium tuberculosis], encoded by ino1 (Rv0046c)
   enzyme: 1L-inositol 1-phosphate synthase, gene not recorded (protein MIPS subunit); inhibited by 2-deoxyglucose 6-phosphate (competitive), NADH (competitive)
   enzyme: myo-inositol-3-monophosphate synthase [Zea mays], encoded by MIPS (Q9FPK7)
   enzyme: inositol-3-phosphate synthase [Dictyostelium discoideum], encoded by ino1 (DDB_G0285505)
2. myo-inositol + ATP => H+ + 1D-myo-inositol 3-monophosphate + ADP (EC 2.7.1.64; MYO-INOSITOL-1-KINASE-RXN)
   enzyme: myo-inositol kinase [Zea mays], encoded by lpa3 (Q5GA22)
   enzyme: myo-inositol 3-kinase, gene not recorded; inhibited by 1D-myo-inositol 3-monophosphate (noncompetitive)
3. 1D-myo-inositol 3-monophosphate + ATP => H+ + D-myo-inositol (3,4)-bisphosphate + ADP (RXN-7202)
   no enzyme is linked to this step in the database
   follows step 1
4. D-myo-inositol (3,4)-bisphosphate + ATP => H+ + D-myo-inositol (3,4,6)-trisphosphate + ADP (RXN-7203)
   no enzyme is linked to this step in the database
5. D-myo-inositol (3,4,6)-trisphosphate + ATP => H+ + D-myo-inositol (3,4,5,6)-tetrakisphosphate + ADP (RXN-7204)
   no enzyme is linked to this step in the database
6. D-myo-inositol (3,4,5,6)-tetrakisphosphate + ATP <=> H+ + D-myo-inositol 1,3,4,5,6-pentakisphosphate + ADP (EC 2.7.1.134; 2.7.1.134-RXN)
   enzyme: inositol-tetrakisphosphate 1-kinase [Homo sapiens], encoded by ITPK1 (Q13572)
   enzyme: myo-inositol polyphosphate kinase, gene not recorded
   enzyme: myo-inositol polyphosphate kinase [Zea mays], encoded by Ipk
7. ATP + D-myo-inositol 1,3,4,5,6-pentakisphosphate => ADP + phytate + H+ (EC 2.7.1.158; RXN-7163)
   enzyme: inositol-1,3,4,5,6-pentakisphosphate 2-kinase [Homo sapiens], encoded by IPPK (Q9H8X2)
   enzyme: D-myo-inositol (1,3,4,5,6)-pentakisphosphate 2-kinase, gene not recorded (protein polyphosphate 2-kinase)
   enzyme: Ins(1,3,4,5,6)P5 2-kinase, gene not recorded; inhibited by Ca2+, potassium chloride
   enzyme: inositol (1,3,4,5,6)-pentakisphosphate 2-kinase [Saccharomyces cerevisiae], encoded by IPK1 (YDR315C)
   enzyme: inositol (1,3,4,5,6)-pentakisphosphate 2-kinase [Arabidopsis thaliana], encoded by IPK1

Genes (8): AF1794, ino1, MIPS, lpa3, ITPK1, Ipk, IPPK, IPK1

Identifier: PWY-4661
Synonyms: lipid-independent phytic acid biosynthesis; lipid-independent InsP6 biosynthesis; lipid-independent phytate biosynthesis; hexakisphosphate biosynthesis (lipid-independent); phytate biosynthesis
Pathway class: Phytate Biosynthesis
Linked pathways: myo-inositol -> myo-inositol biosynthesis
Expected taxonomic range: Viridiplantae
References: PMID 8660286, 8660287, 8435066, 1371119, 15700415, 9114007, 1684044, 9334307, 7814377, 11590064, 14568069, 8744268, 10683435, 9838040, 12586875, 15918884, 15237968, 2198472, 16107538, 3426614, 1849645, 7829485, 10390371

Summary:
General Background

phytate (phytate, phytic acid) is one of the most prevalent forms of phosphorylated inositols in the eukaryotic cell, with a total concentration of 15-100 μM [PMID 3426614, 1684044, 8435066]. It's cellular distribution is not completely known - some of it is soluble, some is "wall-papered" around membranes, while some is bound to proteins [PMID 9838040]. In plant seeds, large amount of phytate are complexed with cations and deposited as globular inclusions in membrane-bound storage bodies [PMID 15700415].

The compound has been proposed to have a number of signaling roles, including regulation of insulin exocytosis [PMID 9114007], regulation of nuclear mRNA export [PMID 10390371, 10683435], binding of the clathrin assembly proteins AP2 and AP3 [PMID 1849645, 1371119], inhibition of clathrin cage assembly [PMID 7814377, 7829485], and inhibition of serine and threonine protein phosphatases that are thought to regulate L-type Ca2+ channels [PMID 9334307].

Phytate in Plants

In plant cells phytate serves as a storage form of myo-inositol, phosphate and mineral nutrients for utilization during seed germination and seedling growth. It is deposited within single-membrane storage organelles referred to as protein bodies and is usually present as mixed complexes with different cations, including K+, Mg2+, Ca2+, Fe2+, and Zn2+, known as phytin [PMID 11590064, 8744268]. Although phytin only makes up about 1% of the seed weight, it may contain up to 80% of the total seed phosphorus [PMID 15700415]. Phytate is also present in other plant tissues and organs such as pollen, roots, tuber and turions in smaller quantities [PMID 14568069].

About This Pathway

Most of our knowledge about phytate biosynthesis concerns lipid-dependent pathways, where the inositol phosphate precursor originates from a phospholipid, as described in pathways 1D-myo-inositol hexakisphosphate biosynthesis I (from Ins(1,4,5)P3) and 1D-myo-inositol hexakisphosphate biosynthesis II (mammalian). However, information exists that suggests that certain organisms synthesize this compound from myo-inositol or 1D-myo-inositol 3-monophosphate that do not originate from phospholipids.

To date such pathways have only been reported in two organisms - the aquatic monocotyledonous plant Spirodela polyrhiza [PMID 8660287] (described here), and the slime mold Dictyostelium discoideum, which utilizes different intermediates [PMID 2198472] (see 1D-myo-inositol hexakisphosphate biosynthesis IV (Dictyostelium)). The sequence of conversions from 1D-myo-inositol 3-monophosphate to phytate in Spirodela polyrhiza has been illucidated only by the use of radiolabeled compounds and no enzymes have been characterized from this organism. However, the pathway is also believed to exist in maize, and several maize enzymes have been characterized [PMID 15237968, 12586875, 15918884].

These include myo-inositol-3-monophosphate synthase (MIPS) [PMID 15237968], which produces 1D-myo-inositol 3-monophosphate from D-glucopyranose 6-phosphate, and myo-inositol kinase [PMID 15918884], which which produces 1D-myo-inositol 3-monophosphate from myo-inositol.

The rest of the enzymes of this pathway have not been characterized in great detail as yet. While a myo-inositol polyphosphate kinase that phosphorylates D-myo-inositol (3,4,5,6)-tetrakisphosphate has been detected in maize, the exact nature of the kinase activity of this enzyme is not yet known as the reaction product have not been characterized [PMID 12586875].
